Candidate Homo sapiens genes, from OCR of the figure and alias matching: CSF1R, WNT5A, SEMA3A, WNT16, SEMA4D, LRP5, LRP6, SOST

Caption: Osteoclast specification. (A) Osteoclast (OCL) fusion and maturation. The osteoclast fusion consists of sequential steps: (1) migration, (2) partner recognition, (3) adhesion and (4) fusion. Osteoclast progenitor cells reside in the bone marrow cavity proximal to vascular networks. Single-nucleated osteoclast precursors (shown with purple, orange and red nuclei) migrate from the bone marrow cavity to sites of resorption on the bone surface. Osteoclast progenitors selectively recognize their fusion partners, followed by cell-cell fusion and maturation. (B) Osteoclast-osteoblast-osteocyte interactions. Osteoblasts (OBs), osteocytes (OCs) and osteoclasts directly communicate each other through either cell-to-cell interaction or paracrine signaling molecules. Osteoblasts secrete M-CSF, RANKL and WNT5A to promote osteoclast differentiation. OPG, SEMA3A and WNT16 secreted by osteoblasts inhibit osteoclast differentiation. SEMA4D suppresses osteoblast differentiation. Osteocytes regulate the balance of bone formation and resorption by secreting RANKL/OPG. SOST from osteocytes interacts with LRP5/6 and suppresses preosteoblast differentiation via inhibitory effects on the WNT/β-catenin pathway. RANK-enriched vesicles secreted from osteoclasts can increase bone formation by triggering RANKL reverse signaling. HSC, hematopoietic stem cell.
Paper: The origins and roles of osteoclasts in bone development, homeostasis and repair. Yasuhito Yahara, et al. Development. 2022 Apr 15;149(8):dev199908. PMC9124578, F3
Pathway figure: Origins and roles of osteoclasts in bone development, homeostasis and repair
